taxol biosynthesis

Source: MetaCyc pathway diagram

Identifier: PWY-5660

Processes:
1. GGPP <=> diphosphate + taxa-4,11-diene
   catalysed by: taxadiene synthase
2. A(H2) + taxa-4,11-diene + O2 => taxa-4(20),11-dien-5α-ol + A + H2O
   catalysed by: taxadiene 5α-hydroxylase
3. taxa-4(20),11-dien-5α-ol + acetyl-CoA <=> coenzyme A + taxa-4(20),11-dien-5-α-yl acetate
   catalysed by: taxadien-5-α-ol O-acetyltransferase; taxadienol acetyl transferase
4. taxa-4(20),11-dien-5-α-yl acetate + NADPH + O2 + H+ => H2O + NADP+ + 10β-hydroxytaxa-4(20),11-dien-5α-yl acetate
   catalysed by: taxane 10β-hydroxylase
5. 10β-hydroxytaxa-4(20),11-dien-5α-yl acetate => 10-deacetyl-2-debenzoylbaccatin III
6. 10-deacetyl-2-debenzoylbaccatin III + benzoyl-CoA => 10-deacetylbaccatin III + coenzyme A
   catalysed by: taxane 2α-O-benzoyltransferase
7. 10-deacetylbaccatin III + acetyl-CoA => baccatin III + coenzyme A
   catalysed by: 10-deacetylbaccatin III-10-O-acetyl transferase
8. baccatin III + (3R)-3-amino-3-phenylpropanoyl-CoA => coenzyme A + N-debenzoyl-(3'-RS)-2'-deoxytaxol
   catalysed by: phenylpropanoyltransferase
9. H+ + O2 + N-debenzoyl-(3'-RS)-2'-deoxytaxol + NADPH => N-debenzoyl-(3'-RS)-taxol + H2O + NADP+
   catalysed by: β-phenylalanoyl baccatin III-2'-hydroxylase (needs or is activated by clotrimazol) (inhibited by CO, miconazole)
10. N-debenzoyl-(3'-RS)-taxol + benzoyl-CoA => coenzyme A + taxol + H+
   catalysed by: 3'-N-debenzoyl-2'-deoxytaxol N-benzoyltransferase
11. O2 + NADPH + H+ + 10β-hydroxytaxa-4(20),11-dien-5α-yl acetate => H2O + NADP+ + 10β,14β-dihydroxytaxa-4(20),11-dien-5α-yl acetate
   catalysed by: taxane 14β-hydroxylase
12. H+ + taxa-4(20),11-dien-5α-ol + NADPH + O2 => H2O + taxa-4(20),11-dien-5α,13α-diol + NADP+
   catalysed by: taxane 13α-hydroxylase
13. taxa-4(20),11-dien-5α,13α-diol => taxol
